Caption: Schematic diagram of regulation of HCA3-induced ERK1/2 activation in A431 cells. In response to agonists, activated HCA3 receptors led to dissociation of Gi proteins from Gβγ-subunits, triggering the PKC pathway to couple to ERK1/2 phosphorylation at early time points (≤2 min), and the MMP/EGFR transactivation pathway with a maximum response at 5 min.
Paper: Activated human hydroxy-carboxylic acid receptor-3 signals to MAP kinase cascades via the PLC-dependent PKC and MMP-mediated EGFR pathways. Q Zhou, et al. Br J Pharmacol. 2012 Jul;166(6):1756-1773. PMC3402802, F9
Pathway figure: Regulation of HCA3-induced ERK1/2 activation in A431 cells
